KIF5B: pathway-derived functional interactions
Reactome functional interaction network. Organism: Homo sapiens.

- KIF5B acts on [catalysis] INS.
- KIF5B is functionally linked, without direction, to [same complex, shared input] PIK3CA, PIK3R1, STAT3.
- KIF5B is functionally linked, without direction, to [same reaction] CDH2, CTNNA1, CTNNB1, CTNND1, JUP.